Organism: Bacillus subtilis 168
Source: DBTBS 4.1

Genes
Genes Synonyms Direction Genome position Function COG ID
pyrR
+ 1618304..1618849 COG2065F
pyrP
+ 1619023..1620330 COG2233F
pyrB
+ 1620476..1621390 COG0540F
pyrC
+ 1621374..1622660 COG0044F
pyrAA
+ 1622657..1623751 COG0505EF
pyrAB
+ 1623736..1626951 COG0458EF
pyrK ylxD + 1626948..1627718 COG0543HC
pyrD pyrDI + 1627718..1628653 COG0167F
pyrF
+ 1628622..1629341 COG0284F
pyrE pyrX + 1629320..1629970 COG0461F

Operon evidence: Northern blotting (12 kb transcript)
Reference: Turner RJ, et al. (1994), Genbank AJ000974, Genbank M59757
Comments: Northern blotting showed four transcripts (of 0.12, 0.65, 2.3, and 12 kb) corresponding to the transcriptional terminators upstream of pyrR and downstream of pyrR, pyrP, and pyrE. At these stem-loops, transcriptional termination (mediated by PyrR) occurs in the presence of excess uridine monophosphate.

Promoters

Binding factor Regulation Location Absolute position Binding seq.(cis-element) Experimental evidence
PurR Negative -110:-45 1618044..1618109 GGAGAATATGTCGAATTTGAAGCGCCGCTTCCCGAGGATATGGCAGAATTAATCGAAAACCTCAGA Shin BS, et al. (1997): GS FT
PyrR Negative ND 1618156..1618215 TGAATAGATTCTTTAAAACAGTCCAGAGAGGCTGAGAAGGATAACGGATAGACGGGATGC Lu Y, et al. (1995): DB RG
Turner RJ, et al. (1994): NB RG DP OV
Ghim S-Y & Switzer RL (1996): Classical genetics, RG
Lu Y & Switzer RL (1996): Titration
Lu Y & Switzer RL (1996): RO NB, in-vitro transcription
Lu Y, et al. (1996): In-vitro transcription
Bonner ER, et al. (2001): GS FT
Zhang H & Switzer RL (2003): RO
SigA Promoter -40:+4 1618114..1618157 ACGGTTGACAGAGGGTTTCTTTTCTGAAATAATAAACGAAGCTG Quinn CL, et al. (1991): NB PE
PyrR Negative ND 1618850..1618910 TAGATCACCTTTTTAAGGGCAATCCAGAGAGGTTGCAAAGAGGTGCACAACAAAGGCCCAA Turner RJ, et al. (1994): NB RG DP OV
Lu Y, et al. (1996): DB RG
Ghim S-Y & Switzer RL (1996): Classical genetics, RG
Lu Y & Switzer RL (1996): Titration
Lu Y & Switzer RL (1996): RO NB, in-vitro transcription
Turner RJ, et al. (1998): GS DP
Bonner ER, et al. (2001): GS FT SDM
Zhang H & Switzer RL (2003): RO
Zhang H, et al. (2005): SDM RG
PyrR Negative ND 1620326..1620385 TTTAAAACCTTTTAATGAAAGTCCAGAGAGGCTTGGAAGGGTTATGAAGAGAAGGAAGCT Lu Y, et al. (1996): DB RG
Quinn CL, et al. (1991): S1
Turner RJ, et al. (1994): NB RG DP OV
Ghim S-Y & Switzer RL (1996): Classical genetics, RG
Lu Y & Switzer RL (1996): Titration
Lu Y & Switzer RL (1996): RO NB, in-vitro transcription
Bonner ER, et al. (2001): GS FT
Zhang H & Switzer RL (2003): RO

Terminator

Terminator sequence Absolute position Position from stop codon Free energy [kcal/mol] Downstream of
CACCTTGTCCTAAAACCCCTCTATGCTCTGGCAGGAGGGGTTTTTTCTTCTATAT
               >>>>>>>>>>>    <<<<<<<<<<
1618244..1618268
-605..-581
-17.1
pyrR
AGGTCTTTGTATGCCTCTTTGCGTAAAAAAGCAAAGAGGTTTTTTTATACAGTC
             >>>>>>>>>        <<<<<<<<<
1618936..1618961
87..112
-15.7
pyrR
ACCATACCCCGAGTCTATCTTAGACCGGGGTTTTTTTTCAGCCTT
      >>>>>>>>>>>   <<<<<<<<<<
1620412..1620435
82..105
-16.6
pyrP
TAAAGAGGCTTCAAAGCCTTGCTGTACTTGAAAACAGGCTGTGAGGCCTGTTTTTTTATTAATCC
     >>>>>>>>>>>>>>                <<<<<<<<<<<<<<
1629995..1630038
25..68
-23.3
pyrE
TGAAAACAGGCTGTGAGGCCTGTTTTTTTATTAATCCT
     >>>>>>>    <<<<<<<
1630023..1630040
53..70
-15.7
pyrE

Regulated operon: pyrRPBCAAABKDFE
